Regulon: BkdR regulon
Organism: Oceanobacillus iheyensis HTE831
Source: RegPrecise 3
Regulator type: Transcription factor
Regulation mode: activator
Size: 7 genes in 2 operons
Method: comparative genomics reconstruction; positions are relative to the first gene's start codon
Biological process: Branched-chain amino acid degradation
Regulator family: Fis
Regulator locus tag: OB1870
Regulog: BkdR - Bacillales

Regulated operons:
Operon bcd-buk-lpdV-bkdAA-bkdAB-bkdB
  Site: TGCAAAATATTGCA at -170 (score 5.6)
  bcd (OB1869): Leucine dehydrogenase (EC 1.4.1.9)
  buk (OB1868): Butyrate kinase (EC 2.7.2.7)
  lpdV (OB1867): Branched-chain alpha-keto acid dehydrogenase E3 subunit (dihydrolipoamide dehydrogenase)
  bkdAA (OB1866): Branched-chain alpha-keto acid dehydrogenase E1 subunit (2-oxoisovalerate dehydrogenase alpha subunit)
  bkdAB (OB1865): Branched-chain alpha-keto acid dehydrogenase E1 subunit (2-oxoisovalerate dehydrogenase beta subunit)
  bkdB (OB1864): Branched-chain alpha-keto acid dehydrogenase E2 subunit (lipoamide acyltransferase)
Operon bkdR
  Site: TGCAAAATAATGCA at -27 (score 5.2)
  bkdR (OB1870): Transcriptional regulator of isoleucine and valine utilization, Fis family
